Text mining of the figure suggests these Homo sapiens genes: C2, C3, PC

Caption: Simplified demonstration of decarboxylation events with associated position-specific isotopomers used in this study. Locations of decarboxylation events in central carbon pathways (A), and the associated C position in the 13C-labeled compounds used in these experiments (B). C1 from glucose is lost as CO2 in the pentose phosphate pathway with the synthesis of ribulose 5-phosphate by 6-phosphogluconate dehydrogenase or after multiple rounds in the TCA cycle. C1 from pyruvate is lost as CO2 in the formation of acetyl-CoA by pyruvate dehydrogenase. C2 and C3 of pyruvate are lost in multiple cycles of the TCA cycle. C1 from acetate is lost as CO2 in the 2nd cycle of the TCA cycle, while half of C2 is lost in each subsequent cycle. All CO2 producing reactions can produce 13CO2 from uniformly labeled 13C glucose. This example assumes a glycolytic flux through the central carbon pathways. TCA, tricarboxylic acid cycle; PPP, pentose phosphate pathway.
Paper: Position-Specific Metabolic Probing and Metagenomics of Microbial Communities Reveal Conserved Central Carbon Metabolic Network Activities at High Temperatures. Scott C. Thomas, et al. Front Microbiol. 2019;10:1427. PMC6624737, F1
Pathway figure: Simplified demonstration of decarboxylation events with associated position-specific isotopomers used in this study
